Heme A biosynthesis in Bacillus pumilus (strain SAFR-032)

Class: Porphyrin-containing compound metabolism

Sub-pathway: heme A from heme O
Step 1 of 1: Heme A synthase, gene ctaA (BPUM_1379), UniProt A8FCU5, EC 1.17.99.9
  Fe(II)-heme o + 2 A + H2O => Fe(II)-heme a + 2 AH2 [RHEA:63388]
  Cofactors: heme b
  Location: Cell membrane; Multi-pass membrane protein
  Function: Catalyzes the conversion of heme O to heme A by two successive hydroxylations of the methyl group at C8. The first hydroxylation forms heme I, the second hydroxylation results in an unstable dihydroxymethyl group, which spontaneously dehydrates, resulting in the formyl group of heme A.
  Evidence for the pathway: by sequence model
